Pathway figure: Mechanisms of Annexin A1 in tumorigenesis
Paper: PMC6500875
Text mining of the figure suggests these Homo sapiens genes: CDH1, SMAD4, SMAD2, SMAD3
